Vitamin B6 metabolism in Acinetobacter baumannii ATCC 19606 = CIP 70.34 = JCM 6841
Subsystem of Curated model of A. baumannii ATCC 19606 (BioModels MODEL2406250008), a genome-scale metabolic model of Acinetobacter baumannii ATCC 19606 = CIP 70.34 = JCM 6841. It holds 16 reactions and 9 genes.

1. D-Erythrose 4-phosphate:NAD+ oxidoreductase, EC 1.2.1.72
   D-Erythrose 4-phosphate + NAD+ + H2O -> 4-Phospho-D-erythronate + NADH + H+  (cytoplasm)
   Genes: PROKKA_03429

2. 4-phospho-D-erythronate:NAD+ 2-oxidoreductase, EC 1.1.1.290
   4-Phospho-D-erythronate + NAD+ <-> 2-Oxo-3-hydroxy-4-phosphobutanoate + NADH + H+  (cytoplasm)
   Genes: PROKKA_01963

3. O-Phospho-4-hydroxy-L-threonine:2-oxoglutarate aminotransferase, EC 2.6.1.52
   2-Oxo-3-hydroxy-4-phosphobutanoate + L-Glutamate <-> O-Phospho-4-hydroxy-L-threonine + 2-Oxoglutarate  (cytoplasm)
   Genes: PROKKA_01986

4. O-Phospho-4-hydroxy-L-threonine phospho-lyase (adding water), EC 4.2.3.1
   O-Phospho-4-hydroxy-L-threonine + (S)-3-Hydroxyisobutyrate -> 4-Hydroxy-L-threonine + Orthophosphate  (cytoplasm)
   Genes: PROKKA_00886

5. 4-(phosphonooxy)threonine:NAD oxidoreductase, EC 1.1.1.262
   O-Phospho-4-hydroxy-L-threonine + NAD+ -> 3-Amino-2-oxopropyl phosphate + NADH + H+ + CO2  (cytoplasm)
   Genes: PROKKA_01645

6. pyridoxine 5'-phosphate synthase, EC 2.6.99.2
   3-Amino-2-oxopropyl phosphate + 1-Deoxy-D-xylulose 5-phosphate -> Pyridoxine phosphate + Orthophosphate + 2 H2O  (cytoplasm)
   Genes: PROKKA_02053

7. Pyridoxine 5-phosphate:oxygen oxidoreductase, EC 1.4.3.5
   Pyridoxine phosphate + Oxygen -> Pyridoxal phosphate + Hydrogen peroxide  (cytoplasm)
   Genes: PROKKA_01218

8. Pyridoxal-5'-phosphate phosphohydrolase, EC 3.1.3.74
   Pyridoxal phosphate + H2O -> Pyridoxal + Orthophosphate  (cytoplasm)
   Genes: PROKKA_00493

9. ATP:pyridoxal 5'-phosphotransferase, EC 2.7.1.35
   ATP + Pyridoxal -> Pyridoxal phosphate + ADP  (cytoplasm)
   Genes: PROKKA_00374

10. Pyridoxine-5'-phosphate phosphohydrolase, EC 3.1.3.74
   Pyridoxine phosphate + H2O -> Pyridoxine + Orthophosphate  (cytoplasm)
   Genes: PROKKA_00493

11. pyridoxine:oxygen oxidoreductase (deaminating), EC 1.1.3.12, 1.4.3.5
   Pyridoxine + Oxygen -> Pyridoxal + Hydrogen peroxide  (cytoplasm)
   Genes: PROKKA_01218

12. ATP:pyridoxine 5'-phosphotransferase, EC 2.7.1.35
   ATP + Pyridoxine -> ADP + Pyridoxine phosphate  (cytoplasm)
   Genes: PROKKA_00374

13. Pyridoxamine-5'-phosphate:oxygen oxidoreductase (deaminating), EC 1.4.3.5
   Pyridoxamine phosphate + Oxygen + H2O -> Pyridoxal phosphate + Ammonia + Hydrogen peroxide  (cytoplasm)
   Genes: PROKKA_01218

14. Pyridoxamine:oxygen oxidoreductase (deaminating), EC 1.4.3.5
   Pyridoxamine + Oxygen + H2O -> Pyridoxal + Hydrogen peroxide + Ammonia  (cytoplasm)
   Genes: PROKKA_01218

15. ATP:pyridoxamine 5'-phosphotransferase, EC 2.7.1.35
   ATP + Pyridoxamine -> ADP + Pyridoxamine phosphate  (cytoplasm)
   Genes: PROKKA_00374

16. Pyridoxamine-5'-phosphate phosphohydrolase, EC 3.1.3.74
   Pyridoxamine phosphate + H2O -> Pyridoxamine + Orthophosphate  (cytoplasm)
   Genes: PROKKA_00493